VPS55 (SGD:S000003805)
Organism: Saccharomyces cerevisiae S288C
Type: Gene Ontology causal activity model

Annotated activities:
- VPS55 has no recorded molecular function [no data found: GO_REF:0000015]
- VPS55 acts in late endosome to vacuole transport via multivesicular body sorting pathway [mutant phenotype: PMID 18216282]
Other statements:
- VPS55 (located in late endosome) [direct assay: PMID 12006663]
- VPS55 (part of Vps55/Vps68 complex) [direct assay: PMID 18216282]